Relations of Homo sapiens HMMR-AS1 in Comparative Toxicogenomics Database, through Pathway Commons
This database curates links between chemicals and genes. Its gene-to-gene pairs are inferred by rule, often only because both genes are linked to the same chemical, so the cited papers may not show a direct effect.

HMMR-AS1 controls expression of HMMR [PMID 33656867].
HMMR-AS1 has its expression controlled by HIF1A [PMID 35179300]; NOG [PMID 27188386].
HMMR-AS1 is affected by dioxygen [PMID 35179300]; dorsomorphin [PMID 27188386]; ozone [PMID 33656867]; phenylmercury acetate [PMID 27188386]; sodium arsenite [PMID 34032870].
HMMR-AS1 is in a complex with HIF1A.